EC 1.1.1.115: ribose 1-dehydrogenase (NADP(+))

Other names: NADP-pentose-dehydrogenase
Class: Oxidoreductases (EC 1.-.-.-) > Acting on the CH-OH group of donors (EC 1.1.-.-) > With NAD(+) or NADP(+) as acceptor (EC 1.1.1.-)
Reaction catalysed:
- D-ribose + NADP(+) + H2O = D-ribonate + NADPH + 2 H(+)
Rhea reactions: D-ribose + NADP(+) + H2O = D-ribonate + NADPH + 2 H(+) (RHEA:11676)
Comments:
- Also acts, more slowly, on D-xylose and other pentoses.

Swiss-Prot proteins (12 in 12 organisms):
- Bos taurus (Bovine): DHDH (Q148L6)
- Canis lupus familiaris (Dog) (Canis familiaris): DHDH (Q9TV68)
- Danio rerio (Zebrafish) (Brachydanio rerio): dhdh (Q642M9)
- Homo sapiens (Human): DHDH (Q9UQ10)
- Macaca fascicularis (Crab-eating macaque) (Cynomolgus monkey): DHDH (Q9TQS6)
- Macaca fuscata fuscata (Japanese macaque): DHDH (Q7JK39)
- Mus musculus (Mouse): Dhdh (Q9DBB8)
- Oryctolagus cuniculus (Rabbit): DHDH (Q9TV70)
- Pongo abelii (Sumatran orangutan) (Pongo pygmaeus abelii): DHDH (Q5R5J5)
- Sus scrofa (Pig): DHDH (Q9TV69)
- Xenopus laevis (African clawed frog): dhdh (Q6DKE0)
- Xenopus tropicalis (Western clawed frog) (Silurana tropicalis): dhdh (Q6DF30)
